Pathway figure: Spatial-resolved metabolomics reveals tissue-specific metabolic reprogramming in diabetic nephropathy by using mass spectrometry imaging
Paper: Spatial-resolved metabolomics reveals tissue-specific metabolic reprogramming in diabetic nephropathy by using mass spectrometry imaging. Zhonghua Wang, et al. Acta Pharm Sin B. 2021 Nov;11(11):3665-3677. PMC8642449, F4

Caption: Air flow-assisted desorption electrospray ionizationmass spectrometry imaging of metabolites involved in glucose metabolism pathways in the kidneys in the control group and diabetic nephropathy groups. W: whole renal section; C: renal cortex; OM: renal outer medullar; IM: inner medullar; Control: control group; DN: diabetic nephropathy group; Glucose 6-P: glucose-6-phosphate; NADPH: nicotinamide adenine dinucleotide phosphate; G6DH: glucose 6-phosphate dehydrogenase; 6-P-gluconolactone: 6-phosphogluconolactone; 6-P-gluconate: 6-phosphogluconate; Ribulose 5-P: ribulose 5-phosphate; Glyceraldehyde 3-P: glyceraldehyde 3-phosphate; Acetyl-CoA: acetyl-coenzyme A; PPP: pentose phosphate pathway. Scale bar: 4 mm. ∗P ≤ 0.05, ∗∗P ≤ 0.01. Data are presented as means ± standard deviation (SD), n = 6.
